UNCX: pathway-derived functional interactions
Reactome functional interaction network. Organism: Homo sapiens.

- UNCX is acted on by [expression control] CTBP2, EGR1, TCF12.